Organism: Arabidopsis thaliana
Source: GreenCells
Tissue: root

Markers from single-cell data (lncRNA) (75):
- STRG.17604
- STRG.7041
- ATHA_LNC000278
- STRG.14149
- STRG.2890
- ATHA_LNC000653
- ATHA_LNC000546
- STRG.2817
- STRG.14766
- STRG.9042
- ATHA_LNC000596
- STRG.23236
- AT1G16489 (ncRNA)
- ATHA_LNC000377
- STRG.6990
- STRG.6890
- URS000148CAC6_3702.56269
- STRG.1956
- AT4G36052 (ncRNA)
- STRG.17670
- STRG.12761
- STRG.6433
- AT1G29357 (ncRNA)
- ATHA_LNC000161
- AT5G65575 (ncRNA)
- ATHA_LNC000320
- STRG.12441
- AT1G07128 (ncRNA)
- ATHA_LNC000689
- STRG.13525
- STRG.8298
- AT1G25098 (ncRNA)
- AT3G06355 (ncRNA)
- AT2G24755 (ncRNA)
- ATHA_LNC000457
- EL0097
- STRG.18713
- STRG.13330
- STRG.15194
- ATHA_LNC000373
- STRG.2972
- AT4G01593 (ncRNA)
- STRG.13113
- STRG.15127
- AT1G56612 (ncRNA)
- STRG.5095
- AT5G18245 (ncRNA)
- STRG.12056
- STRG.20123
- AT2G26355 (ncRNA)
- STRG.14904
- ATHA_LNC000652
- ATHA_LNC000437
- ATHA_LNC000439
- STRG.3297
- ATHA_LNC000051
- ATHA_LNC000551
- ATHA_LNC000543
- ATHA_LNC000068
- STRG.6085
- STRG.305
- ATHA_LNC000550
- AT5G00780 (ncRNA)
- STRG.7953
- STRG.9043
- ATHA_LNC000148
- EL0105
- AT3G06325 (ncRNA)
- STRG.10968
- AT1G04183 (ncRNA)
- ATHA_LNC000532
- STRG.5933
- AT2G42365 (ncRNA)
- EL0181
- ATHA_LNC000647

Cell type: Quiescent center, root
